MNXR193683: reaction in the MetaNetX namespace

Reaction: UDP (MNXM1102128) + alpha-D-Glcl-(1->4)-beta-D-Gal-(1->3)-alpha-D-GalNAc-diphospho-ditrans,octacis-undecaprenol (MNXM1132741) + H(+) (MNXM1) = UDP-alpha-D-glucose (MNXM1364019) + beta-D-Gal-(1->3)-alpha-D-GalNAc-PP-Und (MNXM148965)
Mass and charge balanced.
Compounds:
- UDP (MNXM1102128; chebi:58223), C9H11N2O12P2, charge -3, SMILES O=C1C=CN([C@@H]2O[C@H](COP(=O)([O-])OP(=O)([O-])[O-])[C@@H](O)[C@H]2O)C(=O)N1
- alpha-D-Glcl-(1->4)-beta-D-Gal-(1->3)-alpha-D-GalNAc-diphospho-ditrans,octacis-undecaprenol (MNXM1132741; metacycM:CPD-24105), C75H123NO22P2, charge -2, SMILES CC(=O)N[C@H]1[C@@H](OP(=O)([O-])OP(=O)([O-])OC/C=C(/C)CC/C=C(/C)CC/C=C(/C)CC/C=C(/C)CC/C=C(/C)CC/C=C(/C)CC/C=C(/C)CC/C=C(/C)CC/C=C(\C)CC/C=C(\C)CCC=C(C)C)O[C@H](CO)[C@H](O)[C@@H]1O[C@@H]1O[C@H](CO)[C@H](O[C@H]2O[C@H](CO)[C@@H](O)[C@H](O)[C@H]2O)[C@H](O)[C@H]1O
- H(+) (MNXM1; mnx:PROTON), H, charge 1, SMILES [H+]
- UDP-alpha-D-glucose (MNXM1364019; chebi:58885), C15H22N2O17P2, charge -2, SMILES O=C1C=CN([C@@H]2O[C@H](COP(=O)([O-])OP(=O)([O-])O[C@H]3O[C@H](CO)[C@@H](O)[C@H](O)[C@H]3O)[C@@H](O)[C@H]2O)C(=O)N1
- beta-D-Gal-(1->3)-alpha-D-GalNAc-PP-Und (MNXM148965; metacycM:CPD-16883), C69H113NO17P2, charge -2, SMILES CC(=O)N[C@H]1[C@@H](OP(=O)([O-])OP(=O)([O-])OC/C=C(/C)CC/C=C(/C)CC/C=C(/C)CC/C=C(/C)CC/C=C(/C)CC/C=C(/C)CC/C=C(/C)CC/C=C(/C)CC/C=C(\C)CC/C=C(\C)CCC=C(C)C)O[C@H](CO)[C@H](O)[C@@H]1O[C@@H]1O[C@H](CO)[C@H](O)[C@H](O)[C@H]1O
EC numbers: 2.4.1

The same reaction in each source database:
- MetaCyc RXN-22130: UDP-alpha-D-glucose + beta-D-Gal-(1->3)-alpha-D-GalNAc-PP-Und => UDP + alpha-D-Glcl-(1->4)-beta-D-Gal-(1->3)-alpha-D-GalNAc-diphospho-ditrans,octacis-undecaprenol + H+
